Indirect Pathway Metabolic Engineering Strategies for Enhanced Biosynthesis of Hyaluronic Acid in Engineered Corynebacterium glutamicum
Indirect Pathway Metabolic Engineering Strategies for Enhanced Biosynthesis of Hyaluronic Acid in Engineered Corynebacterium glutamicum . Yan Du, et al. Front Bioeng Biotechnol. 2021;9:768490. PMC8721151, F1

Overview of the four indirect metabolic strategies to promote HA production in this work.
